Drug: Pyrrosia leaf
KEGG drug D09150

[Properties]
* Source: Pyrrosia lingua, Pyrrosia sheareri, Pyrrosia
* Component: Diploptene

[Efficacy]
* Anti-inflammatory, Diuretic

[Classification]
* Risk category of Japanese OTC drugs > Second-class OTC drugs > Crude drugs > Pyrrosia leaf
* Risk category of Japanese OTC drugs > Third-class OTC drugs > Crude drugs > Pyrrosia leaf
* Crude drugs > Pteridophytes > Polypodiaceae

[Comment]
* Polypodiaceae Pyrrosia leaf

[Cross-references]
* PubChem: 96025830
